Reaction: (2S)-2-acetolactate (MNXM1103847) + H(+) (MNXM1) = CO2 (MNXM13) + (R)-acetoin (MNXM664)
Mass and charge balanced.
Compounds:
- (2S)-2-acetolactate (MNXM1103847; chebi:58476), C5H7O4, charge -1, SMILES CC(=O)[C@](C)(O)C(=O)[O-]
- H(+) (MNXM1; mnx:PROTON), H, charge 1, SMILES [H+]
- CO2 (MNXM13; chebi:16526), CO2, charge 0, SMILES O=C=O
- (R)-acetoin (MNXM664; chebi:15686), C4H8O2, charge 0, SMILES CC(=O)[C@@H](C)O

The same reaction in each source database:
- BiGG: CO2 CO2 + R  Acetoin C4H8O2 = (S)-2-Acetolactate + H+
- KEGG: (S)-2-Acetolactate <=> (R)-Acetoin + CO2
- MetaCyc: H+ + (S)-2-acetolactate => (R)-acetoin + CO2
- Rhea: (2S)-2-acetolactate + H(+) = (R)-acetoin + CO2
- ModelSEED: H+ + (S)-2-Acetolactate = CO2 + (R)-Acetoin
- VMH: h + (S)-2-Acetolactate => Carbon dioxide + (R)-Acetoin

Names: Acetolactate decarboxylase; (S)-2-hydroxy-2-methyl-3-oxobutanoate carboxy-lyase; (S)-2-Hydroxy-2-methyl-3-oxobutanoate carboxy-lyase; (2S)-2-hydroxy-2-methyl-3-oxobutanoate carboxy-lyase [(3R)-3-hydroxybutan-2-one-forming]; (S)-2-hydroxy-2-methyl-3-oxobutanoate carboxy-lyase [(3R)-3-hydroxybutan-2-one-forming]; (S)-2-hydroxy-2-methyl-3-oxobutanoate carboxy-lyase [(R)-2-acetoin-forming]; R02948; acetolactate decarboxylase; alpha-acetolactate decarboxylase
EC numbers: 4.1.1.5 (acetolactate decarboxylase)
Source identifiers: BiGG ACLDC, KEGG R02948, MetaCyc ACETOLACTATE-DECARBOXYLASE-RXN, Rhea 21580, ModelSEED rxn15383, VMH ACLDC
MetaNetX MNXR95270
